Regulated entity: LETM1
Type: protein
Organism: Homo sapiens
Identifier: O95202
Protein name: Mitochondrial proton/calcium exchanger protein

Curated causal relations that act on it:
1. BCS1L (Mitochondrial chaperone BCS1) up-regulates the activity of LETM1 by binding.
  Evidence (PMID 18628306; Homo sapiens, HeLa cell): LETM1 was co-precipitated with BCS1L and formation of the LETM1 complex depended on BCS1L levels, suggesting that BCS1L stimulates the assembly of the LETM1 complex.
2. PINK1 (Serine/threonine-protein kinase PINK1, mitochondrial) up-regulates the activity of LETM1 by phosphorylation at Thr192 (ILNGHSLtRRERRQF).
  Evidence (PMID 29123128; in vitro): Here we demonstrate that PINK1 directly interacts with and phosphorylates LETM1 at Thr192 in vitro. Phosphorylated LETM1 or the phospho-mimetic LETM1-T192E increase calcium release in artificial liposomes and facilitates calcium transport in intact mitochondria.